A compound

## Properties
* Formula: C30H24MgN4O3(R1)(R2)

## Reactions
* Bacteriochlorophyllide d <=> this compound + H2O (R11506, EC 4.2.1.169)

The compound described above: 3-Vinyl bacteriochlorophyllide d
KEGG compound C21426

## Comment
* Generic compound in reaction hierarchy
* R1 = ethyl or propyl or isobutyl or neopentyl
* R2 = methyl or ethyl

## Cross-references
* PubChem: 329728049
